Organism: Homo sapiens

Ligands in cell-cell communication lists:
- EFNA2 (Ephrin-A2): listed by CellTalkDB, Cellinker (via LIANA), ConnectomeDB2025, LIANA consensus, LRdb, NicheNet v2; PMID 11114742, 15777695
- EFNA3 (Ephrin-A3): listed by CellTalkDB, Cellinker (via LIANA), ConnectomeDB2025, LIANA consensus, LRdb, NicheNet v2; PMID 11114742, 15777695
- EFNA4 (Ephrin-A4): listed by CellTalkDB, Cellinker (via LIANA), ConnectomeDB2025, LIANA consensus, LRdb, NicheNet v2; PMID 11114742, 15777695, 33436772
- EFNA5 (Ephrin-A5): listed by CellTalkDB, Cellinker (via LIANA), ConnectomeDB2025, LIANA consensus, LRdb, NicheNet v1; inferred from the human pair; predicted; PMID 11114742, 15777695
- EFNA1 (Ephrin-A1): listed by CellTalkDB, Cellinker (via LIANA), ConnectomeDB2025, LIANA consensus, LRdb; PMID 11114742, 15777695
- EFNB2 (Ephrin-B2): listed by Cellinker (via LIANA), NicheNet v2
- EFNB3 (Ephrin-B3): listed by Cellinker (via LIANA), NicheNet v2
- 24-Epibrassinolide: listed by MetaLinksDB; metabolite binding; score 339
- ADP: listed by MetaLinksDB; metabolite binding; score 949
- Fumaric acid: listed by MetaLinksDB; metabolite binding; score 428
- L-2,4-diaminobutyric acid: listed by MetaLinksDB; metabolite binding; score 428
- PILRB (Paired immunoglobulin-like type 2 receptor beta): listed by Cellinker (via LIANA)
- beta-Sitostenone: listed by MetaLinksDB; metabolite binding; score 428

Receptor: EPHA10
Protein name: Ephrin type-A receptor 10